# Developmentally-regulated GTP-binding protein 1 (gene DRG1, UniProt Q9Y295, HMDBP08361, locus 22q12.2); also called DRG-1, NEDD-3, Neural precursor cell expressed developmentally down-regulated protein 3

Organism: Homo sapiens
EC: 3.6.5.-
Location: Cytoplasm
General function: Involved in GTP binding
Specific function: May play a role in cell proliferation, differentiation and death
Domains: TGS (PF02824), MMR_HSR1 (PF01926)

## Associated metabolites
Guanosine triphosphate

## Gene Ontology
Component: intracellular; cell part
Function: nucleotide binding; binding; gtp binding; purine nucleotide binding; guanyl ribonucleotide binding; guanyl nucleotide binding

## References
PMID 14702039, PMID 15489334, PMID 10591208, PMID 15461802, PMID 17709345, PMID 9824680, PMID 10760581, PMID 15676025